RHEA:79587: 3,17-didehydrostemmadenine = 17-dehydropreakuammicine

Left side:
- 3,17-didehydrostemmadenine [intermediate I]: CHEBI:142668; formula C21H23N2O3, charge 1; SMILES C/C=C1/C[N+]2=CC[C@@H]1[C@](C=O)(C(=O)OC)c1[nH]c3ccccc3c1CC2
Right side:
- 17-dehydropreakuammicine [17-dehydropreakuammicine(1+)]: CHEBI:230469; formula C21H23N2O3, charge 1; SMILES C/C=C1/C[NH+]2CC[C@@]34C(=Nc5ccccc53)[C@@](C=O)(C(=O)OC)[C@H]1C[C@H]24
Reaction SMILES (left to right): [H][C@@]12CC=[N+](CC/C3=C(\NC4=C3C=CC=C4)[C@@]1(C=O)C(=O)OC)C/C2=C/C>>[H][C@@]12C[C@@H]3[NH+](CC[C@@]34C3=C(C=CC=C3)/N=C\4[C@@]1(C=O)C(=O)OC)C/C2=C/C
Status: approved, chemically balanced.
Cross-references: MetaCyc RXN-24463; KEGG R13329
Comment: RHEA:79587 part of RHEA:58520 This reaction can occur spontaneously.

Enzymes curated in Swiss-Prot (2 proteins, 2 organisms):
- Strychnos nux-vomica (Poison nut) (Strychnine tree): GO, Geissoschizine oxidase (P0DO79; physiological direction left-to-right; experimental; PMID:35794473)
- Strychnos sp: GO, Geissoschizine oxidase (P0DO88; physiological direction left-to-right; experimental; PMID:35794473)

Literature: PMID:29511102
